One subsystem of Rienksma2014 - Genome-scale constraint-based metabolic model of M.tuberculosis (BioModels MODEL1411110000), a genome-scale metabolic model of Mycobacterium tuberculosis: 4 reactions and 6 genes.

1. R06513, EC 4.2.1.46
   dTDP-glucose ⇌ Water + 4,6-Dideoxy-4-oxo-dTDP-D-glucose  (cytoplasm)
   Genes: Rv3464 or Rv3634c or Rv3468c or Rv3784

2. R08935, EC 1.1.1.-
   NADP+ + dTDP-6-deoxy-L-mannose ⇌ H+ + NADPH + 4,6-Dideoxy-4-oxo-dTDP-D-glucose  (cytoplasm)
   Genes: Rv3266c

3. R06514, EC 5.1.3.13
   4,6-Dideoxy-4-oxo-dTDP-D-glucose → dTDP-4-dehydro-6-deoxy-L-mannose  (cytoplasm)
   Genes: Rv3465

4. R02777, EC 1.1.1.133
   H+ + NADPH + dTDP-4-dehydro-6-deoxy-L-mannose → NADP+ + dTDP-6-deoxy-L-mannose  (cytoplasm)

Genes: Rv3266c, Rv3465, Rv3464, Rv3634c, Rv3468c, Rv3784

Subsystem: Polyketide sugar unit biosynthesis